Chorismate biosynthesis in Salmonella paratyphi B (strain ATCC BAA-1250 / SPB7)

Class: Metabolic intermediate biosynthesis

Sub-pathway: chorismate from D-erythrose 4-phosphate and phosphoenolpyruvate
Step 2 of 7: 3-dehydroquinate synthase, gene aroB (SPAB_04338), UniProt A9MT55, EC 4.2.3.4
  7-phospho-2-dehydro-3-deoxy-D-arabino-heptonate = 3-dehydroquinate + phosphate [RHEA:21968]
  Cofactors: Co(2+), Zn(2+), NAD(+)
  Location: Cytoplasm
  Function: Catalyzes the conversion of 3-deoxy-D-arabino-heptulosonate 7-phosphate (DAHP) to dehydroquinate (DHQ).
  Evidence for the pathway: by sequence model
Step 3 of 7: 3-dehydroquinate dehydratase, gene aroD (SPAB_01975), UniProt A9N159, EC 4.2.1.10
  3-dehydroquinate = 3-dehydroshikimate + H2O [RHEA:21096]
  Function: Involved in the third step of the chorismate pathway, which leads to the biosynthesis of aromatic amino acids. Catalyzes the cis-dehydration of 3-dehydroquinate (DHQ) and introduces the first double bond of the aromatic ring to yield 3-dehydroshikimate.
  Evidence for the pathway: by sequence model
Step 4 of 7: Quinate/shikimate dehydrogenase, gene ydiB (SPAB_01974), UniProt A9N158, EC 1.1.1.282
  L-quinate + NAD(+) = 3-dehydroquinate + NADH + H(+) [RHEA:22364]
  L-quinate + NADP(+) = 3-dehydroquinate + NADPH + H(+) [RHEA:18425]
  shikimate + NADP(+) = 3-dehydroshikimate + NADPH + H(+) [RHEA:17737]
  shikimate + NAD(+) = 3-dehydroshikimate + NADH + H(+) [RHEA:17741]
  Evidence for the pathway: by sequence model
Step 5 of 7: Shikimate kinase 2, gene aroL (SPAB_03202), UniProt A9MX50, EC 2.7.1.71
  shikimate + ATP = 3-phosphoshikimate + ADP + H(+) [RHEA:13121]
  Cofactors: Mg(2+)
  Location: Cytoplasm
  Evidence for the pathway: by sequence model
Step 6 of 7: 3-phosphoshikimate 1-carboxyvinyltransferase, gene aroA (SPAB_02538), UniProt A9N7V6, EC 2.5.1.19
  3-phosphoshikimate + phosphoenolpyruvate => 5-O-(1-carboxyvinyl)-3-phosphoshikimate + phosphate [RHEA:21256]
  Location: Cytoplasm
  Function: Catalyzes the transfer of the enolpyruvyl moiety of phosphoenolpyruvate (PEP) to the 5-hydroxyl of shikimate-3-phosphate (S3P) to produce enolpyruvyl shikimate-3-phosphate and inorganic phosphate.
  Evidence for the pathway: by sequence model
Step 7 of 7: Chorismate synthase, gene aroC (SPAB_00586), UniProt A9N460, EC 4.2.3.5
  5-O-(1-carboxyvinyl)-3-phosphoshikimate = chorismate + phosphate [RHEA:21020]
  Cofactors: FMNH2
  Evidence for the pathway: by sequence model
